Reactions with no subsystem in Scheffersomyces stipitis (part 7 of 8)
Subsystem of Caspeta2012 - Genome-scale metabolic network of Pichia stipitis (iSS884) (BioModels MODEL1507180022), a genome-scale metabolic model of Scheffersomyces stipitis. It holds 1086 reactions and 806 genes.

821. Docosanoyl-CoA:acetyl-CoA C-acyltransferase
   CoA_C21H36N7O16P3S + 3-Oxotetracosanoyl-CoA → Acetyl-CoA_C23H38N7O17P3S + Docosanoyl-CoA_C43H78N7O17P3S  (peroxisome)
   Genes: PICST_55180 or PICST_67034 or PICST_79854

822. Docosanoyl-CoA[p]:oxygen 2-oxidoreductase
   Oxygen_O2 + Docosanoyl-CoA_C43H78N7O17P3S → H2O2_H2O2 + trans-Docosa-2-enoyl-CoA  (peroxisome)
   Genes: PICST_39759 or PICST_75424

823. (S)-3-Hydroxydocosanoyl-CoA hydro-lyase
   H2O_H2O + trans-Docosa-2-enoyl-CoA → (S)-3-Hydroxydocosanoyl-CoA  (peroxisome)
   Genes: PICST_30193 and PICST_32846

824. (S)-3-Hydroxydocosanoyl-CoA:NAD+ oxidoreductase
   NAD+_C21H28N7O14P2 + (S)-3-Hydroxydocosanoyl-CoA → NADH_C21H29N7O14P2 + H+_H + 3-Oxodocosanoyl-CoA  (peroxisome)
   Genes: PICST_79198 or PICST_38255 or PICST_86346

825. Docosanoyl-CoA:acetyl-CoA C-acyltransferase
   CoA_C21H36N7O16P3S + 3-Oxodocosanoyl-CoA → Acetyl-CoA_C23H38N7O17P3S + Eicosanoyl-CoA_C41H74N7O17P3S  (peroxisome)
   Genes: PICST_55180 or PICST_67034 or PICST_79854

826. Eicosanoyl-CoA:oxygen 2-oxidoreductase
   Oxygen_O2 + Eicosanoyl-CoA_C41H74N7O17P3S → H2O2_H2O2 + trans-Eicosa-2-enoyl-CoA  (peroxisome)
   Genes: PICST_39759 or PICST_75424

827. (S)-3-Hydroxyeicosanoyl-CoA hydro-lyase
   H2O_H2O + trans-Eicosa-2-enoyl-CoA → (S)-3-Hydroxyeicosanoyl-CoA  (peroxisome)
   Genes: PICST_30193 and PICST_32846

828. (S)-3-Hydroxyeicosanoyl-CoA:NAD+ oxidoreductase
   NAD+_C21H28N7O14P2 + (S)-3-Hydroxyeicosanoyl-CoA → NADH_C21H29N7O14P2 + H+_H + 3-Oxoeicosanoyl-CoA  (peroxisome)
   Genes: PICST_79198 or PICST_38255 or PICST_86346

829. Eicosanoyl-CoA:acetyl-CoA C-acyltransferase
   CoA_C21H36N7O16P3S + 3-Oxoeicosanoyl-CoA → Acetyl-CoA_C23H38N7O17P3S + Stearoyl-CoA_C39H70N7O17P3S  (peroxisome)
   Genes: PICST_55180 or PICST_67034 or PICST_79854

830. Octadecanoyl-CoA:oxygen 2-oxidoreductase
   Oxygen_O2 + Stearoyl-CoA_C39H70N7O17P3S → H2O2_H2O2 + trans-Octadec-2-enoyl-CoA_C39H68N7O17P3S  (peroxisome)
   Genes: PICST_39759 or PICST_75424

831. (S)-3-Hydroxyoctadecanoyl-CoA hydro-lyase
   H2O_H2O + trans-Octadec-2-enoyl-CoA_C39H68N7O17P3S → (S)-3-Hydroxyoctadecanoyl-CoA  (peroxisome)
   Genes: PICST_30193 and PICST_32846

832. (S)-3-Hydroxyoctadecanoyl-CoA:NAD+ oxidoreductase
   NAD+_C21H28N7O14P2 + (S)-3-Hydroxyoctadecanoyl-CoA → NADH_C21H29N7O14P2 + H+_H + 3-Oxooctadecanoyl-CoA_C39H68N7O18P3S  (peroxisome)
   Genes: PICST_79198 or PICST_38255 or PICST_86346

833. Octadecanoyl-CoA:acetyl-CoA C-acyltransferase
   CoA_C21H36N7O16P3S + 3-Oxooctadecanoyl-CoA_C39H68N7O18P3S → Acetyl-CoA_C23H38N7O17P3S + Palmitoyl-CoA_C37H66N7O17P3S  (peroxisome)
   Genes: PICST_55180 or PICST_67034 or PICST_79854

834. Palmitoyl-CoA:oxygen 2-oxidoreductase
   Oxygen_O2 + Palmitoyl-CoA_C37H66N7O17P3S → H2O2_H2O2 + trans-Hexadec-2-enoyl-CoA_C37H64N7O17P3S  (peroxisome)
   Genes: PICST_39759 or PICST_75424

835. (S)-3-Hydroxyhexadecanoyl-CoA hydro-lyase
   H2O_H2O + trans-Hexadec-2-enoyl-CoA_C37H64N7O17P3S → (S)-3-Hydroxyhexadecanoyl-CoA_C37H66N7O18P3S  (peroxisome)
   Genes: PICST_30193 and PICST_32846

836. (S)-3-Hydroxyhexadecanoyl-CoA:NAD+ oxidoreductase
   NAD+_C21H28N7O14P2 + (S)-3-Hydroxyhexadecanoyl-CoA_C37H66N7O18P3S → NADH_C21H29N7O14P2 + H+_H + 3-Oxopalmitoyl-CoA_C37H64N7O18P3S  (peroxisome)
   Genes: PICST_79198 or PICST_38255 or PICST_86346

837. myristoyl-CoA:acetylCoA C-myristoyltransferase
   CoA_C21H36N7O16P3S + 3-Oxopalmitoyl-CoA_C37H64N7O18P3S → Acetyl-CoA_C23H38N7O17P3S + Tetradecanoyl-CoA_C35H62N7O17P3S  (peroxisome)
   Genes: PICST_55180 or PICST_67034 or PICST_79854

838. Tetradecanoyl-CoA:(acceptor) 2,3-oxidoreductase
   Oxygen_O2 + Tetradecanoyl-CoA_C35H62N7O17P3S → H2O2_H2O2 + trans-Tetradec-2-enoyl-CoA_C35H60N7O17P3S  (peroxisome)
   Genes: PICST_39759 or PICST_75424

839. (S)-3-Hydroxytetradecanoyl-CoA hydro-lyase
   H2O_H2O + trans-Tetradec-2-enoyl-CoA_C35H60N7O17P3S → (S)-3-Hydroxytetradecanoyl-CoA_C35H62N7O18P3S  (peroxisome)
   Genes: PICST_30193 and PICST_32846

840. (S)-3-Hydroxytetradecanoyl-CoA:NAD+ oxidoreductase
   NAD+_C21H28N7O14P2 + (S)-3-Hydroxytetradecanoyl-CoA_C35H62N7O18P3S → NADH_C21H29N7O14P2 + H+_H + 3-Oxotetradecanoyl-CoA_C35H60N7O18P3S  (peroxisome)
   Genes: PICST_79198 or PICST_38255 or PICST_86346

841. Acetyl-CoA:acetyl-CoA C-acetyltransferase
   CoA_C21H36N7O16P3S + Acetoacetyl-CoA_C25H40N7O18P3S → 2 Acetyl-CoA_C23H38N7O17P3S  (peroxisome)
   Genes: PICST_31707

842. Butanoyl-CoA:oxygen 2-oxidoreductase
   Oxygen_O2 + Butanoyl-CoA_C25H42N7O17P3S → H2O2_H2O2 + Crotonoyl-CoA_C25H40N7O17P3S  (peroxisome)
   Genes: PICST_39759 or PICST_75424

843. (S)-3-Hydroxybutanoyl-CoA hydro-lyase
   H2O_H2O + Crotonoyl-CoA_C25H40N7O17P3S → (S)-3-Hydroxybutanoyl-CoA_C25H42N7O18P3S  (peroxisome)
   Genes: PICST_30193 and PICST_32846

844. (S)-3-Hydroxybutanoyl-CoA:NAD+ oxidoreductase
   NAD+_C21H28N7O14P2 + (S)-3-Hydroxybutanoyl-CoA_C25H42N7O18P3S → Acetoacetyl-CoA_C25H40N7O18P3S + NADH_C21H29N7O14P2 + H+_H  (peroxisome)
   Genes: PICST_79198 or PICST_38255 or PICST_86346

845. citrate hydroxymutase
   Citrate_C6H8O7 ⇌ Isocitrate_C6H8O7  (peroxisome)

846. Isocitrate:NADP+ oxidoreductase
   Isocitrate_C6H8O7 + NAD+_C21H28N7O14P2 → NADH_C21H29N7O14P2 + H+_H + Oxalosuccinate_C6H6O7  (peroxisome)
   Genes: PICST_43870

847. oxalosuccinate carboxy-lyase (2-oxoglutarate-forming)
   Oxalosuccinate_C6H6O7 → 2-Oxoglutarate_C5H6O5  (peroxisome)
   Genes: PICST_43870

848. L-Aspartate:2-oxoglutarate aminotransferase
   L-Aspartate_C4H7NO4 + 2-Oxoglutarate_C5H6O5 → Oxaloacetate_C4H4O5 + L-Glutamate_C5H9NO4  (peroxisome)

849. isocitrate glyoxylate-lyase (succinate-forming)
   Isocitrate_C6H8O7 → Glyoxylate_C2H2O3 + Succinate_C4H6O4  (peroxisome)
   Genes: PICST_62080

850. Docosanoyl-CoA[p]:oxygen 2-oxidoreductase
   Oxygen_O2 + Tetracosanoyl-CoA_C45H82N7O17P3S → H2O2_H2O2 + trans-Tetracosa-2-enoyl-CoA  (peroxisome)
   Genes: PICST_39759 or PICST_75424

851. (S)-3-Hydroxydocosanoyl-CoA hydro-lyase
   H2O_H2O + trans-Tetracosa-2-enoyl-CoA → (S)-3-Hydroxytetracosanoyl-CoA  (peroxisome)
   Genes: PICST_30193 and PICST_32846

852. (S)-3-Hydroxytetracosanoyl-CoA:NAD+ oxidoreductase
   NAD+_C21H28N7O14P2 + (S)-3-Hydroxytetracosanoyl-CoA → NADH_C21H29N7O14P2 + H+_H + 3-Oxotetracosanoyl-CoA  (peroxisome)
   Genes: PICST_79198 or PICST_38255 or PICST_86346

853. Docosanoyl-CoA[p]:oxygen 2-oxidoreductase
   Hexacosanoyl-CoA + Oxygen_O2 → trans-Hexacosa-2-enoyl-CoA + H2O2_H2O2  (peroxisome)
   Genes: PICST_39759 or PICST_75424

854. (S)-3-Hydroxydocosanoyl-CoA hydro-lyase
   H2O_H2O + trans-Hexacosa-2-enoyl-CoA → (S)-3-Hydroxyhexacosanoyl-CoA  (peroxisome)
   Genes: PICST_30193 and PICST_32846

855. acyl-CoA desaturase
   2 H2O_H2O + (9Z,12Z)-Octadecadienoyl-CoA_C39H66N7O17P3S → 2 H+_H + Oxygen_O2 + (9Z)-Octadecenoyl-CoA_C39H68N7O17P3S  (peroxisome)
   Genes: PICST_48736 and PICST_70693

856. steroyl-CoA,hydrogen-donor:oxygen oxidoreductase
   2 H2O_H2O + (9Z)-Octadecenoyl-CoA_C39H68N7O17P3S → 2 H+_H + Oxygen_O2 + Stearoyl-CoA_C39H70N7O17P3S  (peroxisome)
   Genes: PICST_48736 and PICST_70693

857. 2'-deoxyribonucleoside-diphosphate:tryparedoxin-disulfide
   Tryparedoxin + Ribonucleoside diphosphate_C5H11O10P2R → Tryparedoxin disulfide + 2'-Deoxyribonucleoside diphosphate_C5H11O9P2R + H2O_H2O  (cytosol)
   Genes: PICST_29856 and PICST_70259 and PICST_75662

858. 2'-deoxyribonucleoside-diphosphate:tryparedoxin-disulfide
   Tryparedoxin + Ribonucleoside diphosphate_C5H11O10P2R → Tryparedoxin disulfide + 2'-Deoxyribonucleoside diphosphate_C5H11O9P2R + H2O_H2O  (cytosol)
   Genes: PICST_29856 or PICST_75662 or PICST_70259

859. (S)-Dihydroorotate:oxygen oxidoreductase
   (S)-Dihydroorotate_C5H6N2O4 + Oxygen_O2 ⇌ Orotate_C5H4N2O4 + H2O2_H2O2  (mitochondria)
   Genes: PICST_55711

860. Protoporphyrinogen-IX:oxygen oxidoreductase
   2 Protoporphyrinogen IX_C34H40N4O4 + 3 Oxygen_O2 → 2 Protoporphyrin_C34H34N4O4 + 6 H2O_H2O  (mitochondria)
   Genes: PICST_55152

861. protoheme ferro-lyase (protoporphyrin-forming)
   Protoporphyrin_C34H34N4O4 + Fe2+_Fe → Heme_C34H32FeN4O4 + 2 H+_H  (mitochondria)
   Genes: PICST_36859

862. Transferases
   Heme_C34H32FeN4O4 → Heme O_C49H58FeN4O5  (mitochondria)
   Genes: PICST_47531

863. Transferases
   Heme O_C49H58FeN4O5 → Heme A_C49H56FeN4O6  (mitochondria)
   Genes: PICST_84097

864. Cytochrome c apocytochrome-c-lyase
   Heme_C34H32FeN4O4 → Ferricytochrome c_C42H44FeN8O8S2R4  (mitochondria)
   Genes: PICST_33494 and PICST_37815

865. (S)-Lactate:ferricytochrome-c 2-oxidoreductase
   2 Ferricytochrome c_C42H44FeN8O8S2R4 + (S)-Lactate_C3H6O3 → 2 Ferrocytochrome c_C42H44FeN8O8S2R4 + Pyruvate_C3H4O3 + 2 H+_H  (mitochondria)
   Genes: PICST_89565 or PICST_31583 or PICST_86747

866. pyruvate:thiamin diphosphate acetaldehydetransferase
   Pyruvate_C3H4O3 + Thiamin diphosphate_C12H19N4O7P2S → 2-(alpha-Hydroxyethyl)thiamine diphosphate_C14H23N4O8P2S + CO2_CO2  (mitochondria)
   Genes: PICST_64926 or PICST_86443

867. pyruvate dehydrogenase (acetyl-transferring)
   2-(alpha-Hydroxyethyl)thiamine diphosphate_C14H23N4O8P2S + Enzyme N6-(lipoyl)lysine_C8H14NOS2R → Thiamin diphosphate_C12H19N4O7P2S + [Dihydrolipoyllysine-residue acetyltransferase] S-acetyldihydrolipoyllysine_C10H18NO2S2R  (mitochondria)
   Genes: PICST_68238 and PICST_80322

868. oxoglutarate dehydrogenase (succinyl-transferring);
   Thiamin diphosphate_C12H19N4O7P2S + 2-Oxoglutarate_C5H6O5 → CO2_CO2 + 3-Carboxy-1-hydroxypropyl-ThPP_C16H25N4O10P2S  (mitochondria)
   Genes: PICST_79721

869. Acetyl-CoA:carbon-dioxide ligase (ADP-forming)
   CO2_CO2 + Acetyl-CoA_C23H38N7O17P3S + ATP_C10H16N5O13P3 → ADP_C10H15N5O10P2 + Orthophosphate_H3PO4 + Malonyl-CoA_C24H38N7O19P3S  (mitochondria)
   Genes: PICST_81158

870. ATP:AMP phosphotransferase
   AMP_C10H14N5O7P + ATP_C10H16N5O13P3 ⇌ 2 ADP_C10H15N5O10P2  (mitochondria)
   Genes: PICST_63834 or PICST_65737 or PICST_90609

871. Succinate:CoA ligase (GDP-forming)
   CoA_C21H36N7O16P3S + GTP_C10H16N5O14P3 + Succinate_C4H6O4 ⇌ Orthophosphate_H3PO4 + Succinyl-CoA_C25H40N7O19P3S + GDP_C10H15N5O11P2  (mitochondria)
   Genes: PICST_66961 and PICST_69303

872. succinyl-CoA:glycine C-succinyltransferase (decarboxylating)
   Glycine_C2H5NO2 + Succinyl-CoA_C25H40N7O19P3S → 5-Aminolevulinate_C5H9NO3 + CO2_CO2 + CoA_C21H36N7O16P3S  (mitochondria)
   Genes: PICST_89623

873. 3-Methylcrotonoyl-CoA:carbon-dioxide ligase (ADP-forming)
   3-Methylcrotonyl-CoA_C26H42N7O17P3S + CO2_CO2 + ATP_C10H16N5O13P3 → 3-Methylglutaconyl-CoA_C27H42N7O19P3S + ADP_C10H15N5O10P2 + Orthophosphate_H3PO4  (mitochondria)
   Genes: PICST_28452 and PICST_90975

874. (S)-3-Hydroxy-3-methylglutaryl-CoA hydro-lyase
   3-Methylglutaconyl-CoA_C27H42N7O19P3S + H2O_H2O ⇌ (S)-3-Hydroxy-3-methylglutaryl-CoA_C27H44N7O20P3S  (mitochondria)

875. (S)-3-hydroxy-3-methylglutaryl-CoA acetoacetate-lyase
   (S)-3-Hydroxy-3-methylglutaryl-CoA_C27H44N7O20P3S → Acetoacetate_C4H6O3 + Acetyl-CoA_C23H38N7O17P3S  (mitochondria)

876. Acetoacetate:CoA ligase (AMP-forming)
   Acetoacetate_C4H6O3 + CoA_C21H36N7O16P3S + ATP_C10H16N5O13P3 ⇌ AMP_C10H14N5O7P + Acetoacetyl-CoA_C25H40N7O18P3S + Diphosphate_P2H4O7  (mitochondria)

877. GTP:RNA guanylyltransferase (DNA-directed);
   ATP_C10H16N5O13P3 ⇌ RNA + Diphosphate_P2H4O7  (mitochondria)
   Genes: PICST_28240 and PICST_34146 and PICST_34242 and PICST_37912 and PICST_40538 and PICST_43548 and PICST_45576 and PICST_46661 and PICST_47067 and PICST_48804 and PICST_53602 and PICST_58607 and PICST_60409 and PICST_61635 and PICST_62535 and PICST_65363 and PICST_66237 and PICST_73507 and PICST_74652 and PICST_75374 and PICST_77977 and PICST_80709 and PICST_82840 and PICST_85953 and PICST_87046 and PICST_87381 and PICST_88096

878. GTP:RNA guanylyltransferase (DNA-directed);
   GTP_C10H16N5O14P3 ⇌ RNA + Diphosphate_P2H4O7  (mitochondria)
   Genes: PICST_36598 or PICST_60150 or PICST_46661 or PICST_80709 or PICST_28240

879. CTP:RNA cytidylyltransferase (DNA-directed);
   CTP_C9H16N3O14P3 ⇌ RNA + Diphosphate_P2H4O7  (mitochondria)
   Genes: PICST_28240 and PICST_34146 and PICST_34242 and PICST_37912 and PICST_40538 and PICST_43548 and PICST_45576 and PICST_46661 and PICST_47067 and PICST_48804 and PICST_53602 and PICST_58607 and PICST_60409 and PICST_61635 and PICST_62535 and PICST_65363 and PICST_66237 and PICST_73507 and PICST_74652 and PICST_75374 and PICST_77977 and PICST_80709 and PICST_82840 and PICST_85953 and PICST_87046 and PICST_87381 and PICST_88096

880. UTP:RNA uridylyltransferase
   UTP_C9H15N2O15P3 ⇌ RNA + Diphosphate_P2H4O7  (mitochondria)
   Genes: PICST_28240 and PICST_34146 and PICST_34242 and PICST_37912 and PICST_40538 and PICST_43548 and PICST_45576 and PICST_46661 and PICST_47067 and PICST_48804 and PICST_53602 and PICST_58607 and PICST_60409 and PICST_61635 and PICST_62535 and PICST_65363 and PICST_66237 and PICST_73507 and PICST_74652 and PICST_75374 and PICST_77977 and PICST_80709 and PICST_82840 and PICST_85953 and PICST_87046 and PICST_87381 and PICST_88096

881. Deoxyadenosine 5'-triphosphate:DNA deoxynucleotidyltransferase
   dATP_C10H16N5O12P3 ⇌ DNA + Diphosphate_P2H4O7  (mitochondria)

882. Deoxyguanosine 5'-triphosphate:DNA deoxynucleotidyltransferase
   dGTP_C10H16N5O13P3 ⇌ DNA + Diphosphate_P2H4O7  (mitochondria)

883. Deoxycytidine triphosphate:DNA deoxynucleotidyltransferase
   dCTP_C9H16N3O13P3 ⇌ DNA + Diphosphate_P2H4O7  (mitochondria)

884. deoxythymidine triphosphate:DNA deoxynucleotidyltransferase
   dTTP_C10H17N2O14P3 ⇌ DNA + Diphosphate_P2H4O7  (mitochondria)

885. diphosphate phosphohydrolase
   H2O_H2O + Diphosphate_P2H4O7 → H+_H + 2 Orthophosphate_H3PO4  (mitochondria)
   Genes: PICST_55811

886. Ethanol:NAD+ oxidoreductase
   NAD+_C21H28N7O14P2 + Ethanol_C2H6O ⇌ H+_H + NADH_C21H29N7O14P2 + Acetaldehyde_C2H4O  (mitochondria)
   Genes: PICST_27980 and PICST_29252 and PICST_67803 and PICST_68558

887. (3R)-3-Hydroxybutanoyl-[acyl-carrier protein]:NADP+ oxidoreductase
   (3R)-3-Hydroxybutanoyl-[acyl-carrier protein]_C4H7O2SR + NADP+_C21H29N7O17P3 ⇌ Acetoacetyl-[acp]_C4H5O2SR + H+_H + NADPH_C21H30N7O17P3  (mitochondria)
   Genes: PICST_49034 or PICST_58869

888. (3R)-3-Hydroxyoctanoyl-[acyl-carrier-protein]:NADP+ oxidoreductase
   (3R)-3-Hydroxyoctanoyl-[acyl-carrier protein]_C8H15O2SR + NADP+_C21H29N7O17P3 ⇌ 3-Oxooctanoyl-[acp]_C8H13O2SR + H+_H + NADPH_C21H30N7O17P3  (mitochondria)
   Genes: PICST_49034 or PICST_58869

889. (3R)-3-Hydroxypalmitoyl-[acyl-carrier-protein]:NADP+ oxidoreductase
   (3R)-3-Hydroxypalmitoyl-[acyl-carrier protein]_C16H31O2SR + NADP+_C21H29N7O17P3 ⇌ 3-Oxohexadecanoyl-[acp]_C16H29O2SR + H+_H + NADPH_C21H30N7O17P3  (mitochondria)
   Genes: PICST_49034 or PICST_58869

890. (3R)-3-Hydroxytetradecanoyl-[acyl-carrier-protein]:NADP+
   (3R)-3-Hydroxytetradecanoyl-[acyl-carrier protein]_C14H27O2SR + NADP+_C21H29N7O17P3 ⇌ 3-Oxotetradecanoyl-[acp]_C14H25O2SR + H+_H + NADPH_C21H30N7O17P3  (mitochondria)
   Genes: PICST_49034 or PICST_58869

891. (3R)-3-Hydroxyhexanoyl-[acyl-carrier-protein]:NADP+ oxidoreductase
   (R)-3-Hydroxyhexanoyl-[acp]_C6H11O2SR + NADP+_C21H29N7O17P3 ⇌ 3-Oxohexanoyl-[acp]_C6H9O2SR + H+_H + NADPH_C21H30N7O17P3  (mitochondria)
   Genes: PICST_49034 or PICST_58869

892. (3R)-3-Hydroxydodecanoyl-[acyl-carrier-protein]:NADP+ oxidoreductase
   (R)-3-Hydroxydodecanoyl-[acp]_C12H23O2SR + NADP+_C21H29N7O17P3 ⇌ 3-Oxododecanoyl-[acp]_C12H21O2SR + H+_H + NADPH_C21H30N7O17P3  (mitochondria)
   Genes: PICST_49034 or PICST_58869

893. 3-oxoacyl-[acyl-carrier-protein] reductase
   3-Oxostearoyl-[acp]_C18H33O2SR + H+_H + NADPH_C21H30N7O17P3 ⇌ 3-Hydroxyoctadecanoyl-[acp]_C18H35O2SR + NADP+_C21H29N7O17P3  (mitochondria)
   Genes: PICST_49034 or PICST_58869

894. Lyases
   3-Hydroxyoctadecanoyl-[acp]_C18H35O2SR → (2E)-Octadecenoyl-[acp]_C18H33OSR + H2O_H2O  (mitochondria)

895. Oxidoreductases
   (2E)-Octadecenoyl-[acp]_C18H33OSR + H+_H + NADPH_C21H30N7O17P3 ⇌ Octadecanoyl-[acyl-carrier protein]_C18H35OSR + NADP+_C21H29N7O17P3  (mitochondria)
   Genes: PICST_39084 or PICST_34892 or PICST_53084

896. oleoyl-[acyl-carrier-protein] hydrolase
   Octadecanoyl-[acyl-carrier protein]_C18H35OSR + H2O_H2O → Acyl-carrier protein_HSR + Octadecanoic acid_C18H36O2  (mitochondria)
   Genes: PICST_64208

897. acetyl-CoA:[acyl-carrier-protein] S-acetyltransferase
   Acyl-carrier protein_HSR + Acetyl-CoA_C23H38N7O17P3S → Acetyl-[acyl-carrier protein]_C2H3OSR + CoA_C21H36N7O16P3S  (mitochondria)
   Genes: PICST_80966 and PICST_85125

898. Acyl-[acyl-carrier-protein]:malonyl-[acyl-carrier-protein]
   Malonyl-[acyl-carrier protein]_C3H3O3SR + Acetyl-[acyl-carrier protein]_C2H3OSR → Acyl-carrier protein_HSR + Acetoacetyl-[acp]_C4H5O2SR + CO2_CO2  (mitochondria)
   Genes: PICST_64208

899. Malonyl-CoA:[acyl-carrier-protein] S-malonyltransferase
   Acyl-carrier protein_HSR + Malonyl-CoA_C24H38N7O19P3S ⇌ Malonyl-[acyl-carrier protein]_C3H3O3SR + CoA_C21H36N7O16P3S  (mitochondria)
   Genes: PICST_65214

900. dodecanoyl-[acyl-carrier-protein]:malonyl-[acyl-carrier-protein]
   Malonyl-[acyl-carrier protein]_C3H3O3SR + Dodecanoyl-[acyl-carrier protein]_C12H23OSR → Acyl-carrier protein_HSR + 3-Oxotetradecanoyl-[acp]_C14H25O2SR + CO2_CO2  (mitochondria)
   Genes: PICST_64208

901. butyryl-[acyl-carrier protein]:malonyl-[acyl-carrier-protein]
   Malonyl-[acyl-carrier protein]_C3H3O3SR + Butyryl-[acp]_C4H7OSR → Acyl-carrier protein_HSR + 3-Oxohexanoyl-[acp]_C6H9O2SR + CO2_CO2  (mitochondria)
   Genes: PICST_64208

902. hexanoyl-[acyl-carrier protein]:malonyl-[acyl-carrier-protein]
   Malonyl-[acyl-carrier protein]_C3H3O3SR + Hexanoyl-[acp]_C6H11OSR → Acyl-carrier protein_HSR + 3-Oxooctanoyl-[acp]_C8H13O2SR + CO2_CO2  (mitochondria)
   Genes: PICST_64208

903. Octanoyl-[acyl-carrier protein]:malonyl-[acyl-carrier-protein]
   Malonyl-[acyl-carrier protein]_C3H3O3SR + Octanoyl-[acp]_C8H15OSR → Acyl-carrier protein_HSR + 3-Oxodecanoyl-[acp]_C10H17O2SR + CO2_CO2  (mitochondria)
   Genes: PICST_64208

904. (3R)-3-Hydroxydecanoyl-[acyl-carrier-protein]:NADP+ oxidoreductase
   (3R)-3-Hydroxydecanoyl-[acyl-carrier protein]_C10H19O2SR + NADP+_C21H29N7O17P3 ⇌ 3-Oxodecanoyl-[acp]_C10H17O2SR + NADPH_C21H30N7O17P3  (mitochondria)
   Genes: PICST_49034 or PICST_58869

905. 2,3-Dihydroxy-3-methylbutanoate:NADP+ oxidoreductase (isomerizing)
   H+_H + 2-Acetolactate_C5H8O4 + NADPH_C21H30N7O17P3 → 2,3-Dihydroxy-3-methylbutanoate_C5H10O4 + NADP+_C21H29N7O17P3  (mitochondria)
   Genes: PICST_78299

906. 2,3-Dihydroxy-3-methylbutanoate hydro-lyase
   2,3-Dihydroxy-3-methylbutanoate_C5H10O4 → 3-Methyl-2-oxobutanoic acid_C5H8O3 + H2O_H2O  (mitochondria)
   Genes: PICST_75802

907. 3-methyl-2-oxobutanoate dehydrogenase
   3-Methyl-2-oxobutanoic acid_C5H8O3 + Thiamin diphosphate_C12H19N4O7P2S → 2-Methyl-1-hydroxypropyl-ThPP_C16H27N4O8P2S + CO2_CO2  (mitochondria)

908. 3-methyl-2-oxobutanoate dehydrogenase
   2-Methyl-1-hydroxypropyl-ThPP_C16H27N4O8P2S + Enzyme N6-(lipoyl)lysine_C8H14NOS2R → [Dihydrolipoyllysine-residue (2-methylpropanoyl)transferase] S-(2-methylpropanoyl)dihydrolipoyllysine_C12H22NO2S2R + Thiamin diphosphate_C12H19N4O7P2S  (mitochondria)

909. 2-methylpropanoyl-CoA:enzyme N6-(dihydrolipoyl)lysine S-(2-methylpropanoyl)transferase
   [Dihydrolipoyllysine-residue (2-methylpropanoyl)transferase] S-(2-methylpropanoyl)dihydrolipoyllysine_C12H22NO2S2R + CoA_C21H36N7O16P3S → 2-Methylpropanoyl-CoA_C25H42N7O17P3S + Enzyme N6-(dihydrolipoyl)lysine_C8H16NOS2R  (mitochondria)

910. 2-methylpropanoyl-CoA:(acceptor) 2,3-oxidoreductase
   2-Methylpropanoyl-CoA_C25H42N7O17P3S + NAD+_C21H28N7O14P2 → 2-Methylprop-2-enoyl-CoA_C25H40N7O17P3S + H+_H + NADH_C21H29N7O14P2  (mitochondria)
   Genes: PICST_33103

911. (S)-3-Hydroxyisobutyryl-CoA hydro-lyase
   2-Methylprop-2-enoyl-CoA_C25H40N7O17P3S + H2O_H2O → (S)-3-Hydroxyisobutyryl-CoA_C25H42N7O18P3S  (mitochondria)
   Genes: PICST_30193 and PICST_32846

912. (S)-3-Hydroxyisobutyryl-CoA hydrolase
   (S)-3-Hydroxyisobutyryl-CoA_C25H42N7O18P3S + H2O_H2O → (S)-3-Hydroxyisobutyrate_C4H8O3 + CoA_C21H36N7O16P3S  (mitochondria)

913. 3-Hydroxy-2-methylpropanoate:NAD+ oxidoreductase
   (S)-3-Hydroxyisobutyrate_C4H8O3 + NAD+_C21H28N7O14P2 ⇌ (S)-Methylmalonate semialdehyde_C4H6O3 + H+_H + NADH_C21H29N7O14P2  (mitochondria)
   Genes: PICST_35865

914. (2S,3S)-3-hydroxy-2-methylbutanoyl-CoA:NAD+ oxidoreductase
   (2S,3S)-3-Hydroxy-2-methylbutanoyl-CoA_C26H44N7O18P3S + NAD+_C21H28N7O14P2 ⇌ 2-Methylacetoacetyl-CoA_C26H42N7O18P3S + H+_H + NADH_C21H29N7O14P2  (mitochondria)
   Genes: PICST_79198 or PICST_38255 or PICST_86346

915. acetyl-CoA:propanoyl-CoA 2-C-acetyltransferase
   2-Methylacetoacetyl-CoA_C26H42N7O18P3S + CoA_C21H36N7O16P3S → Propanoyl-CoA_C24H40N7O17P3S + Acetyl-CoA_C23H38N7O17P3S  (mitochondria)
   Genes: PICST_55180 or PICST_67034 or PICST_79854

916. propanoyl-CoA:oxaloacetate C-propanoyltransferase
   2-Methylcitrate_C7H10O7 + CoA_C21H36N7O16P3S ⇌ Propanoyl-CoA_C24H40N7O17P3S + Oxaloacetate_C4H4O5 + H2O_H2O  (mitochondria)
   Genes: PICST_85554

917. (S)-malate:NAD+ oxidoreductase
   NAD+_C21H28N7O14P2 + (S)-Malate_C4H6O5 ⇌ H+_H + NADH_C21H29N7O14P2 + Oxaloacetate_C4H4O5  (mitochondria)
   Genes: PICST_40132 or PICST_66451 or PICST_78343

918. sn-Glycerol-3-phosphate:NAD+ 2-oxidoreductase
   Glycerone phosphate_C3H7O6P + H+_H + NADH_C21H29N7O14P2 → sn-Glycerol 3-phosphate_C3H9O6P + NAD+_C21H28N7O14P2  (mitochondria)
   Genes: PICST_90446

919. sn-Glycerol-3-phosphate:(acceptor) 2-oxidoreductase
   sn-Glycerol 3-phosphate_C3H9O6P + FAD_C27H33N9O15P2 → Glycerone phosphate_C3H7O6P + FADH2_C27H35N9O15P2  (mitochondria)
   Genes: PICST_68764

920. Succinate reductase
   FADH2_C27H35N9O15P2 + Ubiquinone → FAD_C27H33N9O15P2 + Ubiquinol  (mitochondria)
   Genes: PICST_50416 and PICST_66251 and PICST_35527 and PICST_35330

921. Succinate reductase
   Succinate_C4H6O4 + FAD_C27H33N9O15P2 ⇌ Fumarate_C4H4O4 + FADH2_C27H35N9O15P2  (mitochondria)
   Genes: PICST_45689

922. (S)-malate hydro-lyase (fumarate-forming)
   (S)-Malate_C4H6O5 ⇌ H2O_H2O + Fumarate_C4H4O4  (mitochondria)
   Genes: PICST_74587 or PICST_85745

923. Acetaldehyde:NAD+ oxidoreductase
   NAD+_C21H28N7O14P2 + H2O_H2O + Acetaldehyde_C2H4O → H+_H + NADH_C21H29N7O14P2 + Acetate_C2H4O2  (mitochondria)
   Genes: PICST_28221 or PICST_63844

924. (R)-2,3-Dihydroxy-3-methylbutanoate:NADP+ oxidoreductase
   3-Hydroxy-3-methyl-2-oxobutanoic acid_C5H8O4 + H+_H + NADPH_C21H30N7O17P3 → (R)-2,3-Dihydroxy-3-methylbutanoate_C5H10O4 + NADP+_C21H29N7O17P3  (mitochondria)
   Genes: PICST_78299

925. (R)-2,3-Dihydroxy-3-methylbutanoate hydro-lyase
   (R)-2,3-Dihydroxy-3-methylbutanoate_C5H10O4 → 3-Methyl-2-oxobutanoic acid_C5H8O3 + H2O_H2O  (mitochondria)
   Genes: PICST_75802

926. (S)-1-pyrroline-5-carboxylate:NAD+ oxidoreductase
   NAD+_C21H28N7O14P2 + 2 H2O_H2O + (S)-1-Pyrroline-5-carboxylate_C5H7NO2 → H+_H + NADH_C21H29N7O14P2 + L-Glutamate_C5H9NO4  (mitochondria)
   Genes: PICST_55391

927. (R)-2,3-Dihydroxy-3-methylpentanoate:NADP+ oxidoreductase
   (R)-3-Hydroxy-3-methyl-2-oxopentanoate_C6H10O4 + H+_H + NADPH_C21H30N7O17P3 → (R)-2,3-Dihydroxy-3-methylpentanoate_C6H12O4 + NADP+_C21H29N7O17P3  (mitochondria)
   Genes: PICST_78299

928. 2,3-Dihydroxy-3-methylbutanoate hydro-lyase
   (R)-2,3-Dihydroxy-3-methylpentanoate_C6H12O4 ⇌ (S)-3-Methyl-2-oxopentanoic acid_C6H10O3 + H2O_H2O  (mitochondria)
   Genes: PICST_75802

929. 3-methyl-2-oxobutanoate dehydrogenase
   (S)-3-Methyl-2-oxopentanoic acid_C6H10O3 + Thiamin diphosphate_C12H19N4O7P2S → 2-Methyl-1-hydroxybutyl-ThPP_C17H29N4O8P2S + CO2_CO2  (mitochondria)

930. 3-methyl-2-oxobutanoate dehydrogenase (2-methylpropanoyl-transferring)
   2-Methyl-1-hydroxybutyl-ThPP_C17H29N4O8P2S + Enzyme N6-(lipoyl)lysine_C8H14NOS2R → [Dihydrolipoyllysine-residue (2-methylpropanoyl)transferase] S-(2-methylbutanoyl)dihydrolipoyllysine_C13H24NO2S2R + Thiamin diphosphate_C12H19N4O7P2S  (mitochondria)

931. (S)-2-methylbutanoyl-CoA:enzyme N6-(dihydrolipoyl)lysine S-(2-methylbutanoyl)transferase
   [Dihydrolipoyllysine-residue (2-methylpropanoyl)transferase] S-(2-methylbutanoyl)dihydrolipoyllysine_C13H24NO2S2R + CoA_C21H36N7O16P3S → (S)-2-Methylbutanoyl-CoA_C26H44N7O17P3S + Enzyme N6-(dihydrolipoyl)lysine_C8H16NOS2R  (mitochondria)

932. (S)-2-methylbutanoyl-CoA:acceptor 2,3-oxidoreductase
   (S)-2-Methylbutanoyl-CoA_C26H44N7O17P3S + NAD+_C21H28N7O14P2 → 2-Methylbut-2-enoyl-CoA_C26H42N7O17P3S + H+_H + NADH_C21H29N7O14P2  (mitochondria)
   Genes: PICST_33103

933. (2S,3S)-3-Hydroxy-2-methylbutanoyl-CoA hydro-liase
   2-Methylbut-2-enoyl-CoA_C26H42N7O17P3S + H2O_H2O → (2S,3S)-3-Hydroxy-2-methylbutanoyl-CoA_C26H44N7O18P3S  (mitochondria)
   Genes: PICST_30193 and PICST_32846

934. Coq7
   2-Hexaprenyl-3-methyl-6-methoxy-1,4-benzoquinone_C38H56O3 + H+_H + Oxygen_O2 + NADPH_C21H30N7O17P3 → 2-Hexaprenyl-3-methyl-5-hydroxy-6-methoxy-1,4-benzoquinone_C38H56O4 + H2O_H2O + NADP+_C21H29N7O17P3  (mitochondria)
   Genes: PICST_73817 or PICST_32861

935. S-adenosyl-L-methionine:2-hexaprenyl-3-methyl-5-hydroxy-6-methoxy-
   S-Adenosyl-L-methionine_C15H22N6O5S + 2-Hexaprenyl-3-methyl-5-hydroxy-6-methoxy-1,4-benzoquinone_C38H56O4 → S-Adenosyl-L-homocysteine_C14H20N6O5S + Ubiquinone  (mitochondria)
   Genes: PICST_31991

936. S-Adenosyl-L-methionine:tRNA guanine N2-methyltransferase
   S-Adenosyl-L-methionine_C15H22N6O5S + tRNA guanine ⇌ S-Adenosyl-L-homocysteine_C14H20N6O5S + tRNA containing N2-methylguanine  (mitochondria)
   Genes: PICST_65944

937. S-Adenosyl-L-methionine:tRNA guanine N2-methyltransferase
   tRNA(Ala) + S-Adenosyl-L-methionine_C15H22N6O5S ⇌ S-Adenosyl-L-homocysteine_C14H20N6O5S + tRNA containing N2-methylguanine  (mitochondria)
   Genes: PICST_65944

938. L-Glutamate 5-semialdehyde:NAD+ oxidoreductase
   L-Glutamate 5-semialdehyde_C5H9NO3 + NAD+_C21H28N7O14P2 + H2O_H2O ⇌ H+_H + NADH_C21H29N7O14P2 + L-Glutamate_C5H9NO4  (mitochondria)
   Genes: PICST_55391

939. N-Acetyl-L-glutamate-5-semialdehyde:NADP+ 5-oxidoreductase
   H+_H + N-Acetyl-L-glutamate 5-phosphate_C7H12NO8P + NADPH_C21H30N7O17P3 → Orthophosphate_H3PO4 + N-Acetyl-L-glutamate 5-semialdehyde_C7H11NO4 + NADP+_C21H29N7O17P3  (mitochondria)
   Genes: PICST_55623

940. N2-Acetyl-L-ornithine:2-oxoglutarate aminotransferase
   L-Glutamate_C5H9NO4 + N-Acetyl-L-glutamate 5-semialdehyde_C7H11NO4 → 2-Oxoglutarate_C5H6O5 + N-Acetylornithine_C7H14N2O3  (mitochondria)
   Genes: PICST_52948

941. acetyl-CoA:2-oxoglutarate C-acetyltransferase
   Acetyl-CoA_C23H38N7O17P3S + H2O_H2O + 2-Oxoglutarate_C5H6O5 → CoA_C21H36N7O16P3S + Homocitrate_C7H10O7  (mitochondria)
   Genes: PICST_28701 and PICST_89386

942. acetyl-CoA:enzyme N6-(dihydrolipoyl)lysine S-acetyltransferase
   [Dihydrolipoyllysine-residue acetyltransferase] S-acetyldihydrolipoyllysine_C10H18NO2S2R + CoA_C21H36N7O16P3S → Acetyl-CoA_C23H38N7O17P3S + Enzyme N6-(dihydrolipoyl)lysine_C8H16NOS2R  (mitochondria)
   Genes: PICST_82614

943. Acetyl-CoA:L-glutamate N-acetyltransferase
   Acetyl-CoA_C23H38N7O17P3S + L-Glutamate_C5H9NO4 → CoA_C21H36N7O16P3S + N-Acetyl-L-glutamate_C7H11NO5  (mitochondria)
   Genes: PICST_51037 or PICST_60752

944. 3-methylbutanoyl-CoA:enzyme N6-(dihydrolipoyl)lysine S-(3-methylbutanoyl)transferase
   [Dihydrolipoyllysine-residue (2-methylpropanoyl)transferase] S-(3-methylbutanoyl)dihydrolipoyllysine_C13H24NO2S2R + CoA_C21H36N7O16P3S → 3-Methylbutanoyl-CoA_C26H44N7O17P3S + Enzyme N6-(dihydrolipoyl)lysine_C8H16NOS2R  (mitochondria)

945. 3-Methylbutanoyl-CoA:(acceptor) 2,3-oxidoreductase
   3-Methylbutanoyl-CoA_C26H44N7O17P3S + NAD+_C21H28N7O14P2 → 3-Methylcrotonyl-CoA_C26H42N7O17P3S + H+_H + NADH_C21H29N7O14P2  (mitochondria)
   Genes: PICST_33103

946. Butyryl-[acyl-carrier protein]:malonyl-CoA
   Butyryl-[acp]_C4H7OSR + NADP+_C21H29N7O17P3 ⇌ But-2-enoyl-[acyl-carrier protein]_C4H5OSR + H+_H + NADPH_C21H30N7O17P3  (mitochondria)
   Genes: PICST_39084 or PICST_34892 or PICST_53084

947. Dodecanoyl-[acyl-carrier protein]:malonyl-CoA
   Dodecanoyl-[acyl-carrier protein]_C12H23OSR + NADP+_C21H29N7O17P3 ⇌ trans-Dodec-2-enoyl-[acp]_C12H21OSR + H+_H + NADPH_C21H30N7O17P3  (mitochondria)
   Genes: PICST_39084 or PICST_34892 or PICST_53084

948. Hexanoyl-[acyl-carrier protein]:malonyl-CoA
   Hexanoyl-[acp]_C6H11OSR + NADP+_C21H29N7O17P3 ⇌ trans-Hex-2-enoyl-[acp]_C6H9OSR + H+_H + NADPH_C21H30N7O17P3  (mitochondria)
   Genes: PICST_39084 or PICST_34892 or PICST_53084

949. Octanoyl-[acyl-carrier protein]:malonyl-CoA
   Octanoyl-[acp]_C8H15OSR + NADP+_C21H29N7O17P3 ⇌ trans-Oct-2-enoyl-[acp]_C8H13OSR + H+_H + NADPH_C21H30N7O17P3  (mitochondria)
   Genes: PICST_39084 or PICST_34892 or PICST_53084